Pathway figure: Chemoresistance to gemcitabine in hepatoma cells induces epithelial-mesenchymal transition and involves activation of PDGF-D pathway
Paper: Chemoresistance to gemcitabine in hepatoma cells induces epithelial-mesenchymal transition and involves activation of PDGF-D pathway. Qiong Wu, et al. Oncotarget. 2013 Nov;4(11):1999-2009. PMC3875765, F7
Automatic matches of the figure's words to Homo sapiens gene names (unchecked): NDUFA13, PDGFD, PDGFRB

Caption: HCC GR cells acquired EMT phenotype where PDGF-D was up-regulated, leading to enhanced migration, invasion, and metastasis.
